Left side:
- hexanedioyl-CoA [adipoyl-CoA(5−)]: CHEBI:76327; formula C27H39N7O19P3S, charge -5; SMILES CC(C)(COP(=O)([O-])OP(=O)([O-])OC[C@H]1O[C@@H](n2cnc3c(N)ncnc32)[C@H](O)[C@@H]1OP(=O)([O-])[O-])[C@@H](O)C(=O)NCCC(=O)NCCSC(=O)CCCCC(=O)[O-]
- H2O [water]: CHEBI:15377; formula H2O, charge 0; SMILES O
Right side:
- hexanedioate [adipate(2−)]: CHEBI:17128; formula C6H8O4, charge -2; SMILES O=C([O-])CCCCC(=O)[O-]
- CoA [coenzyme A(4−)]: CHEBI:57287; formula C21H32N7O16P3S, charge -4; SMILES CC(C)(COP(=O)([O-])OP(=O)([O-])OC[C@H]1O[C@@H](n2cnc3c(N)ncnc32)[C@H](O)[C@@H]1OP(=O)([O-])[O-])[C@@H](O)C(=O)NCCC(=O)NCCS
- H(+) [hydron]: CHEBI:15378; formula H, charge 1; SMILES [H+]
Reaction SMILES (left to right): CC(C)(COP(=O)([O-])OP(=O)([O-])OC[C@H]1O[C@@H](N2C=NC3=C2N=CN=C3N)[C@H](O)[C@@H]1OP(=O)([O-])[O-])[C@@H](O)C(=O)NCCC(=O)NCCSC(=O)CCCCC(=O)[O-].[H]O[H]>>O=C([O-])CCCCC(=O)[O-].CC(C)(COP(=O)([O-])OP(=O)([O-])OC[C@H]1O[C@@H](N2C=NC3=C2N=CN=C3N)[C@H](O)[C@@H]1OP(=O)([O-])[O-])[C@@H](O)C(=O)NCCC(=O)NCCS.[H+]
Status: approved, chemically balanced.

Enzymes curated in Swiss-Prot (3 proteins, 3 organisms):
- Mus musculus (Mouse): Acot8, Acyl-coenzyme A thioesterase 8 (P58137; physiological direction left-to-right; experimental; PMID:16141203)
- Homo sapiens (Human): ACOT8, Acyl-coenzyme A thioesterase 8 (O14734; physiological direction left-to-right; by similarity)
- Rattus norvegicus (Rat): Acot8, Acyl-coenzyme A thioesterase 8 (Q8VHK0; physiological direction left-to-right; by similarity)

Literature: PMID:16141203

These participants make up RHEA:40583: hexanedioyl-CoA + H2O = hexanedioate + CoA + H(+)
Gene Ontology function: GO:0016289 acyl-CoA hydrolase activity
Specific form of: omega-dicarboxyl-CoA + H2O = a dicarboxylate + CoA + H(+) (RHEA:78267)
